Endothelial growth factor receptor (EGFR) signaling pathway
Molecularly Targeted Therapy for Metastatic Colon Cancer: Proven Treatments and Promising New Agents. Majed El Zouhairi, et al. Gastrointest Cancer Res. 2011 Jan-Feb;4(1):15-21. PMC3070284, Figure 2

The endothelial growth factor receptor (EGFR) signaling pathway

Automatic matches of the figure's words to Homo sapiens gene names (unchecked): EGF, EGFR, GRB2, MTOR
